neferine
Homo sapiens, Comparative Toxicogenomics Database, MeSH C057222

Neferine results in decreased phosphorylation of protein:
- AKT1, MAPK1, MAPK3, PIK3R1 (PMID 31207222)

Neferine results in decreased expression of protein:
- CCND1, MMP2, MMP9, VIM (PMID 31207222)

Neferine results in increased expression of protein:
- ARPC5 (PMID 31207222)
- HMOX1 (PMID 20523338)

Neferine results in increased cleavage of protein:
- CASP3, CASP9 (PMID 31207222)

Neferine results in decreased expression of mRNA:
- MIR374A (PMID 31207222)

Interactions in context:
- neferine inhibits the reaction [AGT protein results in increased phosphorylation of MAPK1 protein] (PMID 20523338)
- neferine inhibits the reaction [AGT protein results in increased phosphorylation of MAPK3 protein] (PMID 20523338)
- [zinc protoporphyrin results in decreased activity of HMOX1 protein] inhibits the reaction [neferine inhibits the reaction [AGT protein results in increased phosphorylation of MAPK1 protein]] (PMID 20523338)
- [zinc protoporphyrin results in decreased activity of HMOX1 protein] inhibits the reaction [neferine inhibits the reaction [AGT protein results in increased phosphorylation of MAPK3 protein]] (PMID 20523338)
- FGFR2 protein inhibits the reaction [neferine results in decreased phosphorylation of AKT1 protein] (PMID 31207222)
- neferine promotes the reaction [Cisplatin results in decreased phosphorylation of AKT1 protein] (PMID 31255669)
- FGFR2 protein inhibits the reaction [neferine results in increased expression of ARPC5 protein] (PMID 31207222)
- MIR374A mRNA inhibits the reaction [neferine results in increased expression of ARPC5 protein] (PMID 31207222)
- FGFR2 protein inhibits the reaction [neferine results in increased cleavage of CASP3 protein] (PMID 31207222)
- MIR374A mRNA inhibits the reaction [neferine results in increased cleavage of CASP3 protein] (PMID 31207222)
- FGFR2 protein inhibits the reaction [neferine results in increased cleavage of CASP9 protein] (PMID 31207222)
- MIR374A mRNA inhibits the reaction [neferine results in increased cleavage of CASP9 protein] (PMID 31207222)
- FGFR2 protein inhibits the reaction [neferine results in decreased expression of CCND1 protein] (PMID 31207222)
- MIR374A mRNA inhibits the reaction [neferine results in decreased expression of CCND1 protein] (PMID 31207222)
- CYP2C8 protein results in increased glutathionylation of neferine metabolite (PMID 25451576)
- CYP2C8 protein results in increased metabolism of and results in decreased methylation of neferine (PMID 25451576)
- CYP2D6 protein results in increased glutathionylation of neferine metabolite (PMID 25451576)
- CYP2D6 protein results in increased metabolism of and results in decreased methylation of neferine (PMID 25451576)
- Acetylcysteine inhibits the reaction [[CYP3A4 protein co-treated with neferine] results in decreased abundance of Glutathione] (PMID 25451576)
- Buthionine Sulfoximine promotes the reaction [[CYP3A4 protein co-treated with neferine] results in decreased abundance of Glutathione] (PMID 25451576)
- [CYP3A4 protein co-treated with neferine] results in decreased abundance of Glutathione (PMID 25451576)
- CYP3A4 protein results in increased glutathionylation of neferine metabolite (PMID 25451576)
- CYP3A4 protein results in increased metabolism of and results in decreased methylation of neferine (PMID 25451576)
- neferine promotes the reaction [[CYP3A4 protein co-treated with Buthionine Sulfoximine] results in decreased abundance of Glutathione] (PMID 25451576)
- FGFR2 protein inhibits the reaction [neferine results in decreased expression of MMP2 protein] (PMID 31207222)
- FGFR2 protein inhibits the reaction [neferine results in decreased expression of MMP9 protein] (PMID 31207222)
- FGFR2 protein inhibits the reaction [neferine results in decreased expression of VIM protein] (PMID 31207222)
- FGFR2 protein inhibits the reaction [neferine results in decreased phosphorylation of MAPK1 protein] (PMID 31207222)
- FGFR2 protein inhibits the reaction [neferine results in decreased phosphorylation of MAPK3 protein] (PMID 31207222)
- FGFR2 protein inhibits the reaction [neferine results in decreased phosphorylation of PIK3R1 protein] (PMID 31207222)
- MIR374A mRNA inhibits the reaction [neferine results in decreased expression of MMP2 protein] (PMID 31207222)
- MIR374A mRNA inhibits the reaction [neferine results in decreased expression of MMP9 protein] (PMID 31207222)
- MIR374A mRNA inhibits the reaction [neferine results in decreased expression of VIM protein] (PMID 31207222)

Effects on cell and tissue processes:
- FGFR2 protein inhibits the reaction [neferine results in increased apoptotic process], in Breast, Cell Line, Tumor (PMID 31207222)
- MIR374A mRNA affects the reaction [neferine results in increased apoptotic process], in Breast, Cell Line, Tumor (PMID 31207222)
- MIR374A mRNA inhibits the reaction [neferine results in increased apoptotic process], in Breast, Cell Line, Tumor (PMID 31207222)
- neferine results in increased apoptotic process, in Breast, Cell Line, Tumor (PMID 31207222)
- FGFR2 protein inhibits the reaction [neferine results in decreased cell migration], in Breast, Cell Line, Tumor (PMID 31207222)
- MIR374A mRNA affects the reaction [neferine results in decreased cell migration], in Breast, Cell Line, Tumor (PMID 31207222)
- MIR374A mRNA inhibits the reaction [neferine results in decreased cell migration], in Breast, Cell Line, Tumor (PMID 31207222)
- neferine results in decreased cell migration, in Breast, Cell Line, Tumor (PMID 31207222)
- FGFR2 protein inhibits the reaction [neferine results in decreased cell population proliferation], in Breast, Cell Line, Tumor (PMID 31207222)
- MIR374A mRNA inhibits the reaction [neferine results in decreased cell population proliferation], in Breast, Cell Line, Tumor (PMID 31207222)
- neferine results in decreased cell population proliferation, in Breast, Cell Line, Tumor (PMID 31207222)
- neferine affects cellular calcium ion homeostasis, in Intestine, Large, Cell Line, Tumor, Intracellular Space (PMID 31255669)
- [neferine affects cellular calcium ion homeostasis] which results in increased abundance of Calcium, in Intestine, Large, Cell Line, Tumor, Intracellular Space (PMID 31255669)
- neferine promotes the reaction [[Cisplatin affects cellular calcium ion homeostasis] which results in increased abundance of Calcium], in Intestine, Large, Cell Line, Tumor, Intracellular Space (PMID 31255669)
- neferine promotes the reaction [Cisplatin results in decreased cellular metabolic process], in Intestine, Large, Cell Line, Tumor (PMID 31255669)
- neferine results in decreased cellular metabolic process, in Breast, Cell Line, Tumor (PMID 26219228)
- neferine results in decreased cellular metabolic process, in Hep G2 Cells (PMID 26389520)
- neferine results in decreased cellular metabolic process, in Liver, Cell Line, Tumor (PMID 26389520)
- neferine results in decreased cellular metabolic process, in Intestine, Large, Cell Line, Tumor (PMID 31255669)
- [neferine results in increased susceptibility to Cisplatin] which results in decreased cellular metabolic process, in Intestine, Large, Cell Line, Tumor (PMID 31255669)
- neferine results in increased cellular response to cisplatin, in Intestine, Large, Cell Line, Tumor (PMID 31255669)
- [neferine results in increased cellular response to cisplatin] which results in increased uptake of Cisplatin, in Intestine, Large, Cell Line, Tumor (PMID 31255669)
- neferine promotes the reaction [[Cisplatin affects import into cell] which results in increased import of Propidium], in Intestine, Large, Cell Line, Tumor (PMID 31255669)
- Acetylcysteine inhibits the reaction [CYP3A4 protein promotes the reaction [neferine results in increased positive regulation of cell death]], in Madin Darby Canine Kidney Cells (PMID 25451576)
- Buthionine Sulfoximine promotes the reaction [CYP3A4 protein promotes the reaction [neferine results in increased positive regulation of cell death]], in Madin Darby Canine Kidney Cells (PMID 25451576)
- Buthionine Sulfoximine promotes the reaction [neferine results in increased positive regulation of cell death], in Hep G2 Cells (PMID 25451576)
- CYP3A4 protein promotes the reaction [neferine results in increased positive regulation of cell death], in Madin Darby Canine Kidney Cells (PMID 25451576)
- neferine results in increased positive regulation of cell death, in Hep G2 Cells (PMID 25451576)
- Rifampin promotes the reaction [neferine results in increased positive regulation of cell death], in Hep G2 Cells (PMID 25451576)
- Acetylcysteine inhibits the reaction [neferine promotes the reaction [[Cisplatin affects reactive oxygen species metabolic process] which results in increased abundance of Reactive Oxygen Species]], in Intestine, Large, Cell Line, Tumor, Intracellular Space (PMID 31255669)
- neferine affects reactive oxygen species metabolic process, in Intestine, Large, Cell Line, Tumor, Intracellular Space (PMID 31255669)
- [neferine affects reactive oxygen species metabolic process] which results in increased abundance of Reactive Oxygen Species, in Intestine, Large, Cell Line, Tumor, Intracellular Space (PMID 31255669)
- neferine promotes the reaction [[Cisplatin affects reactive oxygen species metabolic process] which results in increased abundance of Reactive Oxygen Species], in Intestine, Large, Cell Line, Tumor, Intracellular Space (PMID 31255669)
- neferine affects regulation of mitochondrial membrane potential, in Intestine, Large, Cell Line, Tumor, Mitochondria (PMID 31255669)
- neferine promotes the reaction [Cisplatin affects regulation of mitochondrial membrane potential], in Intestine, Large, Cell Line, Tumor, Mitochondria (PMID 31255669)
